Organism: Homo sapiens
Source: CORUM
Cell line: 293T cells
Purification: coimmunoprecipitation
Reference: PMID 21802063

Subunits (2):
- BOC (BOC cell adhesion associated, oncogene regulated): Brother of CDO
- CDON (cell adhesion associated, oncogene regulated): Cell adhesion molecule-related/down-regulated by oncogenes

Complex: BOC-CDON complex
Functions: smoothened signaling pathway
